MNXR168031: reaction in the MetaNetX namespace

Reaction: 1-O-hexadecyl-sn-glycero-3-phosphate (MNXM116015) + H(+) (MNXM1) + ADP (MNXM40333) = ATP (MNXM3) + 1-O-hexadecyl-sn-glycerol (MNXM734210)
Mass and charge balanced.
Compounds:
- 1-O-hexadecyl-sn-glycero-3-phosphate (MNXM116015; chebi:77580), C19H39O6P, charge -2, SMILES CCCCCCCCCCCCCCCCOC[C@@H](O)COP(=O)([O-])[O-]
- H(+) (MNXM1; mnx:PROTON), H, charge 1, SMILES [H+]
- ADP (MNXM40333; chebi:456216), C10H12N5O10P2, charge -3, SMILES NC1=NC=NC2=C1N=CN2[C@@H]1O[C@H](COP(=O)([O-])OP(=O)([O-])[O-])[C@@H](O)[C@H]1O
- ATP (MNXM3; chebi:30616), C10H12N5O13P3, charge -4, SMILES NC1=NC=NC2=C1N=CN2[C@@H]1O[C@H](COP(=O)([O-])OP(=O)([O-])OP(=O)([O-])[O-])[C@@H](O)[C@H]1O
- 1-O-hexadecyl-sn-glycerol (MNXM734210; chebi:34115), C19H40O3, charge 0, SMILES CCCCCCCCCCCCCCCCOC[C@@H](O)CO

The same reaction in each source database:
- Rhea 41672: 1-O-hexadecyl-sn-glycerol + ATP = 1-O-hexadecyl-sn-glycero-3-phosphate + ADP + H(+)
